Antisense oligonucleotides (ASOs) mediated gene regulation
Advancements in RNA-based therapies from bench to bedside. Amrita Singh, et al. NPJ Drug Discov. 2026;3(NA). PMC13252867, F2

There are two ways that ASOs can alter the expression of a target gene. (1) In the occupancy-mediated degradation pathway, ASOs cause ribozymes or RNase H1 to cleave the target mRNA. It is not the case that the occupancy-only mechanisms directly damage target RNA. Instead, it controls the expression of genes in multiple ways: (2) causes nonsense-mediated mRNA decay (NMD); (3) inhibits or activates translation; (4) changes RNA splicing by employing splice-switching ASOs to induce exon skipping or exon inclusion; (5) impedes the microRNAs binding to target mRNA (Created with BioRender.com)
